Relations of Homo sapiens PKM in HumanCyc, through Pathway Commons
These relations were computed from reaction records, so a cited paper may support only one of the underlying steps.

PKM catalyses a step that follows the step catalysed by AK1 [PMID 1854723]; AK2 [PMID 1854723, 1896471, 2040271, 3126495, 5484814, 6182143 and 5 more]; AK3 [PMID 1854723]; AK4 [PMID 1854723]; AK5 [PMID 1854723, 9434148, 10215863]; AK7 [PMID 1854723]; AK8 [PMID 1854723]; GUK1 [PMID 1854723, 8663313]; NADK [PMID 1854723, 1896471, 2040271, 3126495, 11594753, 11960989 and 4 more]; NAXD [PMID 1854723, 21994945]; NME1 [PMID 1854723, 8967971, 9924799, 10585400]; NME2 [PMID 1854723, 8967971, 9924799, 10585400]; NME2P1 [PMID 1854723]; NME3 [PMID 1854723, 8967971, 10585400]; NME4 [PMID 1854723, 9098850]; NME5 [PMID 1854723]; NME6 [PMID 1854723, 8967971, 10585400]; NME7 [PMID 1854723]; PCK1 [PMID 1854723, 1896471, 2040271, 2981716, 3126495, 8325643 and 12 more]; PCK2 [PMID 1854723].
PKM catalyses a step that precedes the step catalysed by ADCY1 [PMID 1427768, 1677768, 1854723, 1896471, 2001286, 2040271 and 41 more]; ADCY10 [PMID 1427768, 1677768, 1854723, 1896471, 2001286, 2040271 and 41 more]; ADCY2 [PMID 1677768, 1854723, 1896471, 2001286, 2040271, 2114169 and 28 more]; ADCY3 [PMID 1427768, 1677768, 1854723, 1896471, 2001286, 2040271 and 42 more]; ADCY4 [PMID 1427768, 1677768, 1854723, 1896471, 2001286, 2040271 and 41 more]; ADCY5 [PMID 1427768, 1677768, 1854723, 1896471, 2001286, 2040271 and 41 more]; ADCY6 [PMID 1427768, 1677768, 1854723, 1896471, 2001286, 2040271 and 41 more]; ADCY7 [PMID 1427768, 1677768, 1854723, 1896471, 2001286, 2040271 and 41 more]; ADCY8 [PMID 1677768, 1854723, 1896471, 2001286, 2040271, 2114169 and 28 more]; ADCY9 [PMID 1427768, 1677768, 1854723, 1896471, 2001286, 2040271 and 41 more]; AGXT [PMID 1854723, 6783036]; AGXT2 [PMID 1854723]; CGAS [PMID 1854723, 1896471, 2040271, 3126495, 11960989, 15982340 and 10 more]; ENTPD1 [PMID 31912, 237878, 1854723, 1968061, 3511062, 4380255 and 6 more]; ENTPD3 [PMID 31912, 237878, 1854723, 1968061, 3511062, 4380255 and 4 more]; ENTPD8 [PMID 31912, 237878, 1854723, 1968061, 3511062, 4380255 and 4 more]; GPT [PMID 1296212, 1854723, 1896471, 1931970, 1968061, 2040271 and 17 more]; GPT2 [PMID 1296212, 1854723, 1968061, 3003500, 3511062, 4762917 and 7 more]; LDHA [PMID 1854723, 1896471, 1996957, 2040271, 2440048, 3126495 and 13 more]; LDHAL6A [PMID 1854723, 1896471, 1996957, 2040271, 2440048, 3126495 and 13 more]; LDHAL6B [PMID 1854723, 2440048, 8967971, 10585400, 11377399, 15240094]; LDHB [PMID 1854723, 1896471, 1996957, 2040271, 2440048, 3126495 and 15 more]; LDHC [PMID 1854723, 1896471, 1996957, 2040271, 2440048, 3126495 and 10 more]; NADK [PMID 1854723, 1896471, 2040271, 3126495, 11594753, 11960989 and 4 more]; NME1 [PMID 1854723, 8967971, 9924799, 10585400].
PKM catalyses a step that precedes the step catalysed by NME2 [PMID 1854723, 8967971, 9924799, 10585400]; NME2P1 [PMID 1854723]; NME3 [PMID 1854723, 8967971, 10585400]; NME4 [PMID 1854723, 9098850]; NME5 [PMID 1854723]; NME6 [PMID 1854723, 8967971, 10585400]; NME7 [PMID 1854723]; OAS1 [PMID 1854723, 1896471, 2040271, 3126495, 3350819, 3753689 and 16 more]; OAS2 [PMID 1854723, 1896471, 2040271, 3126495, 3350819, 9880533 and 15 more]; OAS3 [PMID 1854723, 1896471, 2040271, 3126495, 3350819, 9880533 and 15 more]; TYW1 [PMID 1854723]; VDAC1 [PMID 1854723, 1896471, 2040271, 3126495, 8726225, 11960989 and 9 more]; VDAC2 [PMID 1854723]; VDAC3 [PMID 1854723].